Caption: Anti-apoptotic signaling due to DP involves the activation of PKCδ, ERK and NF-κB and is associated with suppression of procaspase 3 and procaspase 9 cleavage.
Paper: Regulation of Constitutive Neutrophil Apoptosis Due to House Dust Mite Allergen in Normal and Allergic Rhinitis Subjects. Eun Hye Kim, et al. PLoS One. 2014;9(9):e105814. PMC4171368, F8
Pathway figure: Regulation of Constitutive Neutrophil Apoptosis Due to House Dust Mite Allergen in Normal and Allergic Rhinitis Subjects
